FABP3: pathway-derived functional interactions
Reactome functional interaction network. Organism: Homo sapiens.

- FABP3 is acted on by [expression control] CEBPB, CTCF, EGR1, ETS1, FOS, GATA1, GATA2, HDAC2, IRF1, JUN, MYC, PPARA, SMARCB1, TAF1.